Organism: Aspergillus fischeri (strain ATCC 1020 / DSM 3700 / CBS 544.65 / FGSC A1164 / JCM 1740 / NRRL 181 / WB 181) (Neosartorya fischeri)

Sub-pathway: sulfite from sulfate
Step 1 of 3: Sulfate adenylyltransferase, gene met3, UniProt A1D858, EC 2.7.7.4
  sulfate + ATP + H(+) = adenosine 5'-phosphosulfate + diphosphate [RHEA:18133]
  Regulation: Allosterically inhibited by 3'-phosphoadenosine 5'-phosphosulfate (PAPS).
  Location: Cytoplasm
  Function: Catalyzes the first intracellular reaction of sulfate assimilation, forming adenosine-5'-phosphosulfate (APS) from inorganic sulfate and ATP. Plays an important role in sulfate activation as a component of the biosynthesis pathway of sulfur-containing amino acids.
  Evidence for the pathway: by sequence model

Pathway: hydrogen sulfide biosynthesis (sulfur metabolism) in Aspergillus fischeri (strain ATCC 1020 / DSM 3700 / CBS 544.65 / FGSC A1164 / JCM 1740 / NRRL 181 / WB 181) (Neosartorya fischeri).
